iAF692: Nucleotide Metabolism
Organism: Methanosarcina barkeri str. Fusaro
74 reactions and 52 genes.

reaction | equation | compartment | EC | gene rule | PMID
Adenylate kinase | AMP + ATP ⇌ 2 ADP | cytosol | 2.7.4.3 | Mbar_A0086 | -
Adenylate kinase (Inorganic triphosphate) | AMP + Inorganic triphosphate ⇌ ADP + Diphosphate | cytosol | 2.7.4.3 | Mbar_A0086 | -
Adentylate kinase (GTP) | AMP + GTP ⇌ ADP + GDP | cytosol | 2.7.4.10, 2.7.4.4 | Mbar_A0086 | -
Adenylate cyclase | ATP → CAMP + Diphosphate | cytosol | 4.6.1.1 | Mbar_A0548 | -
Adenosine kinase | Adenosine + ATP → ADP + AMP + H+ | cytosol | 2.7.1.74, 2.7.1.20 | Mbar_A0086 | -
Phosphoribosylaminoimidazole carboxylase (mutase rxn) | 5-amino-1-(5-phospho-D-ribosyl)imidazole-4-carboxylate ⇌ 5-phosphoribosyl-5-carboxyaminoimidazole | cytosol | 5.4.99.18 | Mbar_A3125 or Mbar_A0762 or Mbar_A3291 | -
Cytosine deaminase | Cytosine + H2O + H+ → Ammonium + Uracil | cytosol | 3.5.4.1 | Mbar_A1948 or Mbar_A3003 | -
Deoxyuridine phosphorylase | Deoxyuridine + Phosphate ⇌ 2-Deoxy-D-ribose 1-phosphate + Uracil | cytosol | 2.4.2.3, 2.4.2.1, 2.4.2.4, 2.4.2.2 | Mbar_A3188 | -
Thymidine phosphorylase | Phosphate + Thymidine ⇌ 2-Deoxy-D-ribose 1-phosphate + Thymine | cytosol | 2.4.2.4, 2.4.2.2 | Mbar_A3188 | -
YUMP synthetase | Alpha-D-Ribose 5-phosphate + Uracil ⇌ H2O + Pseudouridine 5 phosphate | cytosol | - | Mbar_A0082 or Mbar_A1332 | -
Cytidylate kinase (CMP) | ATP + CMP ⇌ ADP + CDP | cytosol | 2.7.4.25, 2.7.4.14 | Mbar_A0083 | -
Nucleoside-diphosphate kinase (ATP:CDP) | ATP + CDP ⇌ ADP + CTP | cytosol | 2.7.4.6 | Mbar_A3385 | -
Nucleoside-triphosphatase (CTP) | CTP + H2O → CDP + H+ + Phosphate | cytosol | 3.6.1.5, 3.6.1.15 | Mbar_A0278 | -
Ribonucleoside-diphosphate reductase (CDP) | CDP + Reduced thioredoxin → DCDP + H2O + Oxidized thioredoxin | cytosol | 1.17.4.1 | Mbar_A3615 | -
Cytidylate kinase (dCMP) | ATP + DCMP ⇌ ADP + DCDP | cytosol | 2.7.4.13, 2.7.4.14, 2.7.4.25 | Mbar_A0083 | -
Nucleoside-diphosphate kinase (ATP:dCDP) | ATP + DCDP ⇌ ADP + DCTP | cytosol | 2.7.4.6 | Mbar_A3385 | -
DCTP deaminase | DCTP + H2O + H+ → DUTP + Ammonium | cytosol | 3.5.4.13 | Mbar_A0752 and Mbar_A0489 | -
Nucleoside-diphosphate kinase (ATP:dUDP) | ATP + DUDP ⇌ ADP + DUTP | cytosol | 2.7.4.6 | Mbar_A3385 | -
NTP8 | DUTP + H2O → DUDP + H+ + Phosphate | cytosol | 3.6.1.39, 3.6.1.15 | Mbar_A0278 | -
Uridylate kinase (dUMP) | ATP + DUMP ⇌ ADP + DUDP | cytosol | 2.7.4.13, 2.7.4.4, 2.7.4.9 | Mbar_A0788 | -
NTP6 | DCTP + H2O → DCDP + H+ + Phosphate | cytosol | 3.6.1.15 | Mbar_A0278 | -
Thioredoxin reductase (NADPH) | H+ + NADPH + Oxidized thioredoxin → NADP+ + Reduced thioredoxin | cytosol | 1.8.1.9, 1.6.4.5 | Mbar_A2310 or Mbar_A2898 or Mbar_A0633 | -
Ribonucleoside-diphosphate reductase (ADP) | ADP + Reduced thioredoxin → DADP + H2O + Oxidized thioredoxin | cytosol | 1.17.4.1 | Mbar_A3615 | -
Adenylate kinase (d form) | DAMP + DATP ⇌ 2 DADP | cytosol | - | Mbar_A0086 | -
Deoxyadenylate kinase | ATP + DAMP ⇌ ADP + DADP | cytosol | 2.7.4.11, 2.7.4.13, 2.7.4.3 | Mbar_A0086 | -
Nucleoside-diphosphate kinase (ATP:dADP) | ATP + DADP ⇌ ADP + DATP | cytosol | 2.7.4.6 | Mbar_A3385 | -
NTP2 | DATP + H2O → DADP + H+ + Phosphate | cytosol | - | Mbar_A0278 | -
Ribonucleoside-diphosphate reductase (GDP) | GDP + Reduced thioredoxin → DGDP + H2O + Oxidized thioredoxin | cytosol | 1.17.4.1 | Mbar_A3615 | -
Nucleoside-diphosphate kinase (ATP:dGDP) | ATP + DGDP ⇌ ADP + DGTP | cytosol | 2.7.4.6 | Mbar_A3385 | -
Nucleoside triphosphatase  dGTP | DGTP + H2O → DGDP + H+ + Phosphate | cytosol | 3.6.1.15 | Mbar_A0278 | -
Ribonucleoside-diphosphate reductase (UDP) | Reduced thioredoxin + UDP → DUDP + H2O + Oxidized thioredoxin | cytosol | 1.17.4.1 | Mbar_A3615 | -
Ribonucleoside triphosphate reductase  ATP | ATP + Reduced thioredoxin → DATP + H2O + Oxidized thioredoxin | cytosol | 1.17.4.2 | Mbar_A1037 | -
Ribonucleoside triphosphate reductase  GTP | GTP + Reduced thioredoxin → DGTP + H2O + Oxidized thioredoxin | cytosol | 1.17.4.2 | Mbar_A1037 | -
Ribonucleoside triphosphate reductase  CTP | CTP + Reduced thioredoxin → DCTP + H2O + Oxidized thioredoxin | cytosol | 1.17.4.2 | Mbar_A1037 | -
Ribonucleoside triphosphate reductase  UTP | Reduced thioredoxin + UTP → DUTP + H2O + Oxidized thioredoxin | cytosol | 1.17.4.2 | Mbar_A1037 | -
DCMP deaminase | DCMP + H2O + H+ ⇌ DUMP + Ammonium | cytosol | 3.5.4.12 | Mbar_A0853 | -
Thymidylate synthase | DUMP + 5,10-Methylenetetrahydrofolate → 7,8-Dihydrofolate + DTMP | cytosol | 2.1.1.45 | Mbar_A0890 or Mbar_A2087 | -
DTMP kinase | ATP + DTMP ⇌ ADP + DTDP | cytosol | 2.7.4.13, 2.7.4.12, 2.7.4.9 | Mbar_A1098 | -
Nucleoside-diphosphate kinase (ATP:dTDP) | ATP + DTDP ⇌ ADP + DTTP | cytosol | 2.7.4.6 | Mbar_A3385 | -
DTTP nucleotidohydrolase | DTTP + H2O → DTDP + H+ + Phosphate | cytosol | 3.6.1.39, 3.6.1.5 | Mbar_A0278 | -
DHORD7 | (S)-Dihydroorotate + Coenzyme ferredoxin 420-2 (oxidized) ⇌ Coenzyme ferredoxin 420-2 (reduced) + Orotate | cytosol | - | Mbar_A1466 | -
Orotate phosphoribosyltransferase | Orotidine 5'-phosphate + Diphosphate ⇌ Orotate + 5-Phospho-alpha-D-ribose 1-diphosphate | cytosol | 2.4.2.10 | Mbar_A3515 or Mbar_A0547 | -
Adenine phosphoribosyltransferase | Adenine + 5-Phospho-alpha-D-ribose 1-diphosphate → AMP + Diphosphate | cytosol | 2.4.2.8, 2.4.2.7 | Mbar_A1633 | -
Hypoxanthine phosphoribosyltransferase (Hypoxanthine) | Hypoxanthine + 5-Phospho-alpha-D-ribose 1-diphosphate → IMP + Diphosphate | cytosol | 2.4.2.8 | Mbar_A3178 or Mbar_A0913 | -
IMP cyclohydrolase | H2O + IMP ⇌ 5-Formamido-1-(5-phospho-D-ribosyl)imidazole-4-carboxamide | cytosol | 2.1.2.3, 3.5.4.10 | Mbar_A0571 | -
Phosphoribosylaminoimidazolecarboxamide formyltransferase | 10-Formyltetrahydrofolate + 5-Amino-1-(5-Phospho-D-ribosyl)imidazole-4-carboxamide ⇌ 5-Formamido-1-(5-phospho-D-ribosyl)imidazole-4-carboxamide + 5,6,7,8-Tetrahydrofolate | cytosol | 2.1.2.3 | Mbar_A0571 | -
Phosphoribosylglycinamide formyltransferase | 10-Formyltetrahydrofolate + N1-(5-Phospho-D-ribosyl)glycinamide ⇌ N2-Formyl-N1-(5-phospho-D-ribosyl)glycinamide + H+ + 5,6,7,8-Tetrahydrofolate | cytosol | 2.1.2.2 | Mbar_A2317 or Mbar_A1295 | -
Phosphoribosylformylglycinamidine synthase | ATP + N2-Formyl-N1-(5-phospho-D-ribosyl)glycinamide + L-Glutamine + H2O → ADP + 2-(Formamido)-N1-(5-phospho-D-ribosyl)acetamidine + L-Glutamate + H+ + Phosphate | cytosol | 6.3.5.3 | Mbar_A2755 or Mbar_A0536 | -
Phosphoribosylaminoimidazole synthase | ATP + 2-(Formamido)-N1-(5-phospho-D-ribosyl)acetamidine → ADP + 5-amino-1-(5-phospho-D-ribosyl)imidazole + 2 H+ + Phosphate | cytosol | 6.3.3.1 | Mbar_A0862 | -
Phosphoribosylaminoimidazole carboxylase | 5-amino-1-(5-phospho-D-ribosyl)imidazole + ATP + Bicarbonate → 5-phosphoribosyl-5-carboxyaminoimidazole + ADP + H+ + Phosphate | cytosol | 6.3.4.18 | Mbar_A3125 or Mbar_A0762 or Mbar_A3291 | -
IMP dehydrogenase | H2O + IMP + NAD+ → H+ + NADH + Xanthosine 5'-phosphate | cytosol | 1.1.1.205 | Mbar_A0964 or Mbar_A2079 | -
GMP synthase | ATP + Ammonium + Xanthosine 5'-phosphate → AMP + GMP + 2 H+ + Diphosphate | cytosol | 6.3.5.2 | Mbar_A2989 or Mbar_A1178 or Mbar_A1837 or Mbar_A0919 | -
Guanylate kinase (GMP:ATP) | ATP + GMP ⇌ ADP + GDP | cytosol | 2.7.4.8 | - | -
Guanine phosphoribosyltransferase | Guanine + 5-Phospho-alpha-D-ribose 1-diphosphate → GMP + Diphosphate | cytosol | 2.4.2.8, 2.4.2.7, 2.4.2.22 | (Mbar_A3178 or Mbar_A0913) or Mbar_A1633 | -
Xanthine phosphoribosyltransferase | 5-Phospho-alpha-D-ribose 1-diphosphate + Xanthine → Diphosphate + Xanthosine 5'-phosphate | cytosol | 2.4.2.8, 2.4.2.22 | Mbar_A3178 or Mbar_A0913 | -
Dihydroorotase | (S)-Dihydroorotate + H2O ⇌ N-Carbamoyl-L-aspartate + H+ | cytosol | 3.5.2.3 | Mbar_A1783 | -
5  methylthioadenosine phosphorylase | 5-Methylthioadenosine + Phosphate → 5-Methylthio-5-deoxy-D-ribose 1-phosphate + Adenine | cytosol | 2.4.2.28 | Mbar_A3594 | -
Adenine deaminase | Adenine + H2O + H+ → Hypoxanthine + Ammonium | cytosol | 3.5.4.2 | Mbar_A3342 | -
Nucleoside-diphosphate kinase (ATP:GDP) | ATP + GDP ⇌ ADP + GTP | cytosol | 2.7.4.6 | Mbar_A3385 | -
Guanine deaminase | Guanine + H2O + H+ → Ammonium + Xanthine | cytosol | 3.5.4.3 | Mbar_A3057 | -
Nucleoside-diphosphate kinase (ATP:UDP) | ATP + UDP ⇌ ADP + UTP | cytosol | 2.7.4.6 | Mbar_A3385 | -
CTP synthase  NH3 | ATP + Ammonium + UTP → ADP + CTP + 2 H+ + Phosphate | cytosol | 6.3.4.2 | Mbar_A3518 | -
CTP synthase (glutamine) | ATP + L-Glutamine + H2O + UTP → ADP + CTP + L-Glutamate + 2 H+ + Phosphate | cytosol | 6.3.4.2 | Mbar_A3518 | -
Nucleoside-triphosphatase (UTP) | H2O + UTP → H+ + Phosphate + UDP | cytosol | 3.6.1.39, 3.6.1.5, 3.1.3.2, 3.6.1.15 | Mbar_A0278 | -
Nucleoside-triphosphatase (GTP) | GTP + H2O → GDP + H+ + Phosphate | cytosol | 3.6.1.5, 3.6.5.5, 3.6.1.15, 3.6.5.3, 3.6.5.1, 3.6.5.2, 3.6.5.6, 3.6.5.4 | Mbar_A0278 | -
Orotidine-5'-phosphate decarboxylase | H+ + Orotidine 5'-phosphate → CO2 + UMP | cytosol | 4.1.1.23 | Mbar_A0060 | -
UMP kinase | ATP + UMP ⇌ ADP + UDP | cytosol | 2.7.4.4, 2.7.4.22, 2.7.4.14 | Mbar_A0083 | -
UMP kinase | ATP + UMP → ADP + UDP | cytosol | 2.7.4.4, 2.7.4.22, 2.7.4.14 | Mbar_A0788 | -
Thymidine kinase (ATP:thymidine) | ATP + Thymidine → ADP + DTMP + H+ | cytosol | 2.7.1.145, 2.7.1.21 | Mbar_A1098 | -
Phosphoribosylglycinamide synthase | ATP + Glycine + 5-Phospho-beta-D-ribosylamine ⇌ ADP + N1-(5-Phospho-D-ribosyl)glycinamide + H+ + Phosphate | cytosol | 6.3.4.13 | Mbar_A3513 | -
Phosphoribosylaminoimidazolesuccinocarboxamide synthase | 5-amino-1-(5-phospho-D-ribosyl)imidazole-4-carboxylate + L-Aspartate + ATP ⇌ (S)-2-[5-Amino-1-(5-phospho-D-ribosyl)imidazole-4-carboxamido]succinate + ADP + H+ + Phosphate | cytosol | 6.3.2.6 | Mbar_A0531 | -
Adenylosuccinate lyase | (S)-2-[5-Amino-1-(5-phospho-D-ribosyl)imidazole-4-carboxamido]succinate → 5-Amino-1-(5-Phospho-D-ribosyl)imidazole-4-carboxamide + Fumarate | cytosol | 4.3.2.2 | Mbar_A0673 | -
Adentylate kinase (ITP) | AMP + ITP ⇌ ADP + IDP | cytosol | - | Mbar_A0086 | -
Nucleoside diphosphate kinase  ATPIDP | ATP + IDP ⇌ ADP + ITP | cytosol | 2.7.4.6 | Mbar_A3385 | -

Genes: Mbar_A3342, Mbar_A0086, Mbar_A0548, Mbar_A1633, Mbar_A0673, Mbar_A0571, Mbar_A3125, Mbar_A0762, Mbar_A3291, Mbar_A1948, Mbar_A3003, Mbar_A3518, Mbar_A0083, Mbar_A0853, Mbar_A0752, Mbar_A0489, Mbar_A1466, Mbar_A1783, Mbar_A1098, Mbar_A3188, Mbar_A2317, Mbar_A1295, Mbar_A0964, Mbar_A2079, Mbar_A2989, Mbar_A1178, Mbar_A1837, Mbar_A0919, Mbar_A3594, Mbar_A3178, Mbar_A0913, Mbar_A3385, Mbar_A3057, Mbar_A0278, Mbar_A0060, Mbar_A2755, Mbar_A0536, Mbar_A3515, Mbar_A0547, Mbar_A3615, Mbar_A1037, Mbar_A0890, Mbar_A2087, Mbar_A3513, Mbar_A0862, Mbar_A0531, Mbar_A2310, Mbar_A2898, Mbar_A0633, Mbar_A0788, Mbar_A0082, Mbar_A1332